# FAD-binding oxidoreductase/transferase type 4
Organism: Homo sapiens
Source: UniProt family, family

Members (4):
- AGPS, D2HGDH, DHCR24, LDHD